Relations of Homo sapiens LINC01548 in Comparative Toxicogenomics Database, through Pathway Commons

LINC01548 is affected by N-methyl-4-phenylpyridinium [PMID 24810058]; sodium arsenite [PMID 29301061].